A KEGG ortholog group

## Reactions catalysed
UDP-glucose + alpha-D-Glucose 6-phosphate <=> UDP + alpha,alpha'-Trehalose 6-phosphate (R02737)
ADP-glucose + D-Glucose 6-phosphate <=> ADP + alpha,alpha'-Trehalose 6-phosphate (R11783)

## Pathways
Starch and sucrose metabolism (map00500)
Metabolic pathways (map01100)
Biosynthesis of secondary metabolites (map01110)

## Functional classification
KEGG Orthology (KO) > Brite Hierarchies > Protein families: metabolism > Glycosyltransferases
Enzymes > 2. Transferases > 2.4  Glycosyltransferases > 2.4.1  Hexosyltransferases > 2.4.1.15  alpha,alpha-trehalose-phosphate synthase (UDP-forming)
Enzymes > 2. Transferases > 2.4  Glycosyltransferases > 2.4.1  Hexosyltransferases > 2.4.1.347  alpha,alpha-trehalose-phosphate synthase (ADP-forming)
Glycosyltransferases > Others > Trehalose

The ortholog described above: trehalose 6-phosphate synthase
KEGG ortholog K00697
Symbol: otsA
EC: 2.4.1.15, 2.4.1.347

## Genes in model organisms
Saccharomyces cerevisiae (budding yeast): TPS1
Escherichia coli K-12 MG1655: otsA
Schizosaccharomyces pombe (fission yeast): tps1
Mycobacterium tuberculosis H37Rv: otsA

## Cross-references
COG: COG0380
GO: 0003825
CAZy: GT20

## References
Giaever HM et al. Biochemical and genetic characterization of osmoregulatory trehalose synthesis in Escherichia coli. J Bacteriol 170:2841-9 (1988) PMID:3131312
Pan YT et al. Trehalose-phosphate synthase of Mycobacterium tuberculosis. Cloning, expression and properties of the recombinant enzyme. Eur J Biochem 269:6091-100 (2002) doi:10.1046/j.1432-1033.2002.03327.x
